Glycan: (Gal)1 (GalNAc)1 (GlcNAc)1 (Ser/Thr)1
KEGG glycan G00032

## Properties
  Mass: 568.5 (Ser/Thr)
  Composition: (Gal)1 (GalNAc)1 (GlcNAc)1 (Ser/Thr)1

## Pathways
  Mucin type O-glycan biosynthesis (map00512)
  Metabolic pathways (map01100)

## Classification
  Glycan epitopes [br08111.html]

## Cross-references
  CCSD
  GlyTouCan: G61730RY
  JCGGDB: JCGG-STR026712
